TNKS: pathway-derived functional interactions
Reactome functional interaction network. Organism: Homo sapiens.

- TNKS acts on [activation] TEP1, TERT, XRCC5, XRCC6.
- TNKS acts on [catalysis, shared input] RPS27A, UBA52, UBB, UBC.
- TNKS acts on [catalysis] PTEN.
- TNKS is acted on by [catalysis] ADRM1, PSMA1, PSMA2, PSMA3, PSMA4, PSMA5, PSMA6, PSMA7, PSMB1, PSMB2, PSMB3, PSMB4, PSMB5, PSMB6, PSMB7, PSMC1, PSMC2, PSMC3, PSMC4, PSMC5, PSMC6, PSMD1, PSMD11, PSMD12, PSMD13, PSMD14, PSMD2, PSMD3, PSMD6, PSMD7, PSMD8, SEM1, USP34.
- TNKS is functionally linked, without direction, to [same complex, shared input] AXIN1, AXIN2, RNF146, TERF1.